Organism: Homo sapiens

Steps in order:

(1) dermatan sulfate + n H2O → n dermatan sulfate disaccharide
Inputs: dermatan sulfate + H2O
Outputs: dermatan sulfate disaccharide
Location: cytosol
Enzyme or catalyst: Hyal-1 (HYAL1) [lysosome] | hyaluronidase PH-20 (SPAM1) (EC 3.2.1.35)
This enzyme catalyzes the random hydrolysis of (1->4)-linkages between N-acetyl-β-D-glucosamine and D-glucuronate residues in hyaluronate. Also hydrolyses 1,4-β-D-glycosidic linkages between N-acetyl-galactosamine or N-acetylgalactosamine sulfate and glucuronic acid in chondroitin, chondroitin 4- and 6-sulfates, and dermatan.
Where:
  dermatan sulfate disaccharide: any of [dermatan-sulfate]-2-O-sulfo-alpha-L-iduronate
References, PMID: 13271353, 9223416, 4228841, 4228842
Next: step 2

(2) [dermatan-sulfate]-2-O-sulfo-alpha-L-iduronate + H2O → [dermatan]-alpha-L-iduronate + sulfate + 2 H+
Inputs: H2O + [dermatan-sulfate]-2-O-sulfo-alpha-L-iduronate
Outputs: 2 H+ + sulfate + [dermatan]-alpha-L-iduronate
Location: cytosol
Enzyme or catalyst: iduronate 2-sulfatase complex | iduronate 2-sulfatase precursor (HS00286-MONOMER) [lysosome] | iduronate 2 sulfatase precursor (HS16625-MONOMER) (EC 3.1.6.13)
This enzyme catalyzes the hydrolysis of the 2-sulfate groups of the L-iduronate 2-sulfate units of dermatan-sulfate dermatan sulfate, heparan-sulfate heparan sulfate and heparin heparin.
Where:
  [dermatan]-alpha-L-iduronate: any of [dermatan]-N-acetyl-D-galactosamine
  iduronate 2-sulfatase complex = complex of iduronate 2-sulfatase 42 kDa chain (HS00286-MONOMER), iduronate 2-sulfatase 14 kDa chain (HS00286-MONOMER)
References, PMID: 8424762
Next: step 3

(3) [dermatan]-alpha-L-iduronate + H2O → alpha-L-iduronate + [dermatan]-N-acetyl-D-galactosamine
Inputs: H2O + [dermatan]-alpha-L-iduronate
Outputs: [dermatan]-N-acetyl-D-galactosamine + alpha-L-iduronate
Location: cytosol
Enzyme or catalyst: alpha-L-iduronidase (IDUA); inhibited by Cu2+; inhibited by p-chloromercuribenzoate (EC 3.2.1.76)
Where:
  p-chloromercuribenzoate = p-chloromercuribenzoic acid
References, PMID: 2470345, 30407
Next: step 2, step 4

(4) an N-acetyl-beta-D-galactosalaminyl-[glycan] + H2O → a glycan + N-acetyl-beta-D-galactosamine
Inputs: an N-acetyl-beta-D-galactosalaminyl-[glycan] + H2O
Outputs: N-acetyl-beta-D-galactosamine + a glycan
Location: cytosol
Enzyme or catalyst: beta-hexosaminidase B | beta-hexosaminidase A | HCC-7 (HS00629-MONOMER) [lysosome] | beta hexosaminidase S (EC 3.2.1.52)
Where:
  an N-acetyl-beta-D-galactosalaminyl-[glycan]: any of [dermatan]-N-acetyl-D-galactosamine, [chondroitin-sulfate]-beta-D-glucuronate, [chondroitin]-N-acetyl-galactosamine
  a glycan: any of glycerol, melibiose, linear maltodextrin, D-sedoheptulose, short heparan sulfate fragments, a beta-D-fructofuranoside, a linear malto-oligosaccharide, L-rhamnose, XXXG xyloglucan oligosaccharide, a glucosylated glycogenin, chondroitin 4'-sulfate, XLLG xyloglucan oligosaccharide, alditol, a sugar, a chitodextrin, heparan sulfate containing a glucuronate--N,3-O-disulfo-D-glucosamine disaccharide, D-ribose, N-acetyl-D-mannosamine, XXLG xyloglucan oligosaccharide, a GlcMan8(GlcNAc)2-glycoprotein, beta-D-xylose, chitin, aldose, an N-acetyl-beta-D-galactosalaminyl-[glycan], beta-D-fructofuranose, a limit dextrin, a GlcMan9(GlcNAc)2-glycoprotein, [chondroitin]-N-acetyl-galactosamine, N,N'-diacetylchitobiose, [dermatan-sulfate]-2-O-sulfo-alpha-L-iduronate, N-acetyl-alpha-D-glucosaminide, glucose, [dermatan]-N-acetyl-D-galactosamine, hyaluronic acid, L-arabinose, beta-D-glucose, beta-D-galactose, beta-D-Glucuronosyl-(1->4)-N-acetyl-alpha-D-glucosaminyl-(1->4)-beta-D-glucuronosylproteoglycan, a glycogen, L-xylulose, a (1->4)-beta-D-xylan oligosaccharide, [heparan sulfate]-N-acetyl-alpha-D-glucosamine, alpha-D-glucose, D-glucitol, alpha-maltose, D-glucosamine, [chondroitin-sulfate]-beta-D-glucuronate, keratan sulfate, an oligosaccharide, stachyose, lactose, an N-acetyl-beta-D-hexosaminide, L-iditol, N-acetyl-beta-neuraminate, 1,5-anhydro-D-mannitol, beta-D-glucuronosyl-[hyaluronan], Glc2Man9GlcNAc2, dermatan sulfate, alpha-D-xylopyranose, Glc3Man9GlcNAc2, heparan sulfate N-acetyl-alpha-D-glucosaminide, a large-branched glucan, a fucose, a sialyloligosaccharide, [dermatan]-alpha-L-iduronate, [keratan sulfate]-alpha-N-acetyl-D-glucosamine, [keratan sulfate]-alpha-N-acetyl-D-glucosamine-6-O-sulfate, D-glucose, N-acetyl-D-glucosamine, a keratan, beta-D-ribose, heparan sulfate, D-hexose, D-glucuronate, L-arabinitol, raffinose, xylitol, amylose, D-xylulose, (1->3)-alpha-D-glucan, N-acetyl-beta-D-galactosamine, a short glucan, D-mannose, XLXG xyloglucan oligosaccharide, L-sorbopyranose, beta-maltose, galactitol, chondroitin sulfate disaccharide, N-acetyl-beta-D-glucosamine, a long-linear glucan, heparosan-N-sulfate D-glucuronic acid, chondroitin 6'-sulfate, [dermatan]-4-O-sulfo-N-acetyl-D-galactosamine, alpha-D-galactose, maltotriose, N-acetylneuraminate, N-acetyl-alpha-D-galactosamine 1-phosphate, alpha-L-fucosyl-(1->2)-beta-D-galactosyl group, heparin, an N-acetyl-alpha-D-glucosaminide, beta-D-mannose, maltotetraose, an N-acetyl-D-galactosamine, alpha-D-mannoside, beta-(1->6)-galactobiose, sucrose, N-acetyl-alpha-D-glucosamine 1-phosphate, L-fucose, chondroitin sulfate, D-fructose, dermatan sulfate disaccharide, N-acetyl-alpha-D-galactosamine, alpha,alpha-trehalose, an N-acetyl-beta-D-hexosamine, a fucoidan, chitotriose, N-acyl-D-mannosamine, a limit dextrin with short branches, heparan sulfate alpha-D-glucosaminide 3-sulfate, starch, isomaltose, D-glyceraldehyde
  beta-hexosaminidase B = complex of 2 beta-hexosaminidase subunit beta chain A (HS00629-MONOMER), 2 beta-hexosaminidase subunit beta chain B (HS00629-MONOMER)
  beta-hexosaminidase A = complex of Beta-hexosaminidase subunit alpha (HEXA), beta-hexosaminidase subunit beta chain B (HS00629-MONOMER), beta-hexosaminidase subunit beta chain A (HS00629-MONOMER)
  beta hexosaminidase S = complex of 2 Beta-hexosaminidase subunit alpha (HEXA)
References, PMID: 8652542, 11707436

Genes (7): HEXA, HS00286-MONOMER, HS00629-MONOMER, HS16625-MONOMER, HYAL1, IDUA, SPAM1

Pathway: dermatan sulfate degradation (metazoa)
HumanCyc (Pathway Commons 12) PWY-6576

Dermatan sulfate is a sulfated glycosaminoglycan composed of repeating disacchride units of variable composition. Dermatan sulfate is expressed in many mammalian tissues and is the predominant glycan present in the extracellular matrix of skin. Dermatan and dermatan sulfate proteoglycans have also been implicated in cardiovascular disease, tumorigenesis, infection, wound repair, and fibrosis (PMID 12213784). The most common disaccharide unit in dermatan sulfate is composed of cpd-12515 α-l-iduronate and cpd-12557 n-acetyl-β-d-galactosamine, which are often sulfated to cpd-12518 2-o-sulfo-α-l-iduronate, cpd-12516 n-acetyl-β-d-galactosamine 4-sulfate, cpd-12565 β-n-acetyl-d-glucosamine 6-sulfate or cpd-12526 n-acetyl-d-galactosamine 4,6-bissulfate. Within cells, dermatan sulfate is degraded in two steps. The initial endohydrolysis is followed by the sequential action of lysosomal exoenzymes to reduce the resulting oligosaccharides to monosaccharides and inorganic sulfate. The first step is catalyzed by a class of human enzymes known as hyaluronidases. This family of enzymes is known to degrade hyaluronan hyaluronan as well as chondroitin-sulfates chondroitin sulfate and dermatan-sulfate dermatan sulfate by cleaving internal β-linked (1,4)-glycosidic bonds (PMID 8528065). The products of this cleavage vary in size, but fragments of hexa- or tetrasaccharides are often observed. Following partial catabolism by endoenzymes, dermatan-sulfate dermatan sulfate is degraded from the non-reducing terminus by the sequential action of highly specific lysosomal exoenzymes. These lysosomal exoenzymes include N-acetyl-β-D-galactosaminidases (several forms exist, composed of different combinations of the products of the hs06726 hexa and hs00629 hexb genes), which remove terminal cpd-12557 n-acetyl-β-d-galactosamine residues (PMID 8663217), and hs05096-monomer α-l-iduronidase, which remove terminal cpd-12515 α-l-iduronate residues (PMID 30407). A crucial step in the process is the removal of inorganic sulfate from cpd-12518 2-o-sulfo-α-l-iduronate residues, which is necessary to enable exit out of the lysosome. The enzyme that catalyzes this step is the cplx-8124 iduronate 2-sulfatase complex ((EC 3.1.6.13, encoded by hs00286 ids). This enzyme removes the C2-sulfate ester bond of non-reducing terminal cpd-12518 2-o-sulfo-α-l-iduronate residues only (PMID 8424762). The combined action of these enzyme acts to reduce dermatan-sulfate dermatan sulfate and similar oligosaccharides to monosaccharides, which exit the lysosome and recycled by the cell (PMID 12213784).
References, PMID: 12213784